Caption: Streptococcus mutans regulates genetic competence through multiple layers of control (Smith and Spatafora, ; Tian et al., ; Shanker and Federle, ). Two quorum signals (CSP and XIP), together with other environmental inputs, drive the master competence regulator ComX, which is post‐translationally regulated by the MecA/ClpCP proteolytic system. The peptide CSP (competence stimulating peptide) is detected by the ComDE two component system, leading to phosphorylation of the response regulator ComE, which activates transcription of bacteriocin genes such as cipB. Through a pathway not yet understood, activation of cipB is integrated with other environmental cues to stimulate the ComRS system, which is the immediate regulator of comX. ComX, also called SigX, is an alternative sigma factor that directly controls the nine‐gene operon comYA‐I and other genes required for transformation. The ComRS system includes the peptide ComS and the cytosolic receptor ComR. ComS is the precursor for the quorum‐sensing peptide XIP (SigX‐inducing peptide). In defined growth medium (lacking assorted small peptides), extracellular XIP is imported by the Ami/Opp permease and interacts with ComR to form a transcriptional activator for both comS and comX. As a result comX is uniformly (population‐wide) activated in defined media containing XIP. In complex media, which are rich in assorted small peptides, extracellular XIP does not activate comS and comX; in this case XIP (or possibly its precursor ComS) is proposed to interact with ComR intracellularly, so that both comS and comX are driven by the bistable, intracellular transcriptional feedback loop involving comS and the ComRS complex (Son et al., ). As a result comX is heterogeneously (bimodal in population) activated in complex media. The MecA/ClpCP system provides posttranslational regulation of ComX: The adapter protein MecA interacts with ClpC to target ComX for degradation by the protease ClpP. [Colour figure can be viewed at wileyonlinelibrary.com]
Paper: Threshold regulation and stochasticity from the MecA/ClpCP proteolytic system in Streptococcus mutans competence. M. Son, et al. Mol Microbiol. 2018 Dec;110(6):914-930. PMC6281771, F1
Pathway figure: Streptococcus mutans regulates genetic competence through multiple layers of control (Smith and Spatafora, ; Tian et al., ; Shanker and Federle, )
